Organism: Homo sapiens
Source: UniProt family, family

Members (11):
- H1-0, H1-1, H1-10, H1-2, H1-3, H1-4, H1-5, H1-6, H1-7, H1-8, H1-9P

Category: Histone H1/H5